The Sulfate Transporter (CysZ) Family (TC 2.A.121)

Transporter Classification Database family. Class 2: Electrochemical Potential-driven Transporters; subclass 2.A: Porters (uniporters, symporters, antiporters).

The E. coli CysZ protein has a size of 253 aas with 5 TMS. It is a member of the DUF540 or COG2981 protein family. CysZ mutants are deficient in sulfate assimilation and are believed to be defective for sulfate uptake (Britton et al., 1983Byrne et al., 1988Parra et al., 1983Rückert et al., 2005Aguilar-Barajas et al., 2011). However, a cysZ mutant of Salmonella typhimurium grows normally with 1 mM sulfate (Byrne et al., 1988). Distant homologues of about the same size are found in numerous bacteria, archaea and eukaryotes (e.g., Q6MVD5 in Neurospora crassa and Q08219 in Saccharomyces cerevisiae), and many organisms have multiple CysZ homologues (Marietou et al. 2018). These 5 TMS proteins may be distantly related to 5 TMS uptake proteins of the ABC superfamily. The CysZ homologue in Corynebacterium glutamicum is present in the cysteine biosynthetic operon and was proposed to be a sulphate uptake porter (Rückert et al. 2005).

Zhang et al., 2014 reported the purification and functional characterization of the E. coli CysZ protein. Using Isothermal Titration Calorimetry, they observed interactions between CysZ and its substrate, sulfate. CysZ is dedicated to a specific pathway that assimilates sulfate for the synthesis of cysteine. Sulfate uptake via CysZ into E. coli whole cells and proteoliposome was demonstrated, and the cysteine synthesis pathway intermediate, sulfite, interacts directly with CysZ with higher affinity than sulfate. In fact, sulfate transport activity is inhibited by sulfite, suggesting the existence of a feedback inhibition mechanism in which sulfite regulates sulfate uptake by CysZ. Sulfate uptake assays performed at different extracellular pH and in the presence of a proton uncoupler indicated that uptake is driven by the proton gradient (Zhang et al., 2014).

The high resolution CysZ structure has been determined (Assur Sanghai et al. 2018), and SO42- binding and flux experiments have provided insight into the molecular mechanism of CysZ-mediated translocation. CysZ structures from three different bacterial species display a previously unknown fold and have subunits organized with inverted transmembrane topology. CysZ from Pseudomonas denitrificans assembles as a trimer of antiparallel dimers and the CysZ structures from two other species recapitulate dimers from this assembly. Mutational studies highlighted the functional relevance of conserved CysZ residues (Assur Sanghai et al. 2018).

The transport process catalyzed by CysZ is:

H+ + SO42- (out) → H+ + SO42- (in)